Type: chemical
Organism: Homo sapiens

Targets:
- [this chemical] down-regulates AURKA by chemical inhibition. Other
- [this chemical] down-regulates AURKB by chemical inhibition. Other
- [this chemical] down-regulates CCNA2 by chemical inhibition. Other
- [this chemical] down-regulates CCNB1 by chemical inhibition. Other
- [this chemical] down-regulates CCNE1 by chemical inhibition. Other
- [this chemical] down-regulates CDK1 by chemical inhibition. Other
- [this chemical] down-regulates CDK2 by chemical inhibition. Other

Regulator: 4-[[5-amino-1-[(2,6-difluorophenyl)-oxomethyl]-1,2,4-triazol-3-yl]amino]benzenesulfonamide
Identifier: CHEBI:94506